Trenbolone Acetate
Gambusia holbrooki, Comparative Toxicogenomics Database, MeSH D014204

Trenbolone Acetate results in increased expression of mRNA:
- ACP2, ARF4, GALT, HDHD5, HIPK1, HISTH4, HMGB1B, KDELR2B, KIF2A, MUSTN1, PLPP3, POLR1H, TINF2, ZNF235 (PMID 25198161)
- FGFR1, MSX3 (PMID 23314276)

Trenbolone Acetate results in decreased expression of mRNA:
- APOA1, BRD2, CFH, COMT, GGACT.3, ICAL, NP1L1, PLXDC1, SLC11A2, UTP4 (PMID 25198161)
